2-Hydroxytetracosanoic acid
KEGG compound C17873

## Properties
- Formula: C24H48O3
- Exact mass: 384.3603
- Mol weight: 384.64

## Cross-references
- CAS: 544-57-0
- PubChem: 163311874
- KNApSAcK: C00035013
